FMN regulon
Lactobacillus plantarum WCFS1, RegPrecise 3

Biological process: Riboflavin biosynthesis
Effector: Flavin mononucleotide
Regulator family: RF00050
Regulog: FMN - Lactobacillaceae
Regulator type: RNA regulatory element
Size: 1 genes in 1 operons
Method: comparative genomics reconstruction; positions are relative to the first gene's start codon

Regulated operons:
- ribU. Element: GGTTCATCTTCAGGG... at -246 (score 99.1). Genes: ribU (lp_1887): Substrate-specific component RibU of riboflavin ECF transporter.
